# IRAK4 (interleukin 1 receptor associated kinase 4)

Organism: Homo sapiens
Source: UbiBrowser, known E3 ligase substrates

E3 family: SINGLE_OTHER

Substrates (1):
- PELI1 (pellino E3 ubiquitin protein ligase 1): Whereas the Pellino proteins cause polyubiquitination of IRAK-1, we also show that kinase-active members of the IRAK family (IRAK-1 and IRAK-4) promote reciprocal polyubiquitination of the Pellino proteins and that this is associated with IRAK-induced degradation of the Pellino family; PMID 17675297
